FBXO42 (F-box protein 42)
Signalling relations curated in SPIKE. Organism: Homo sapiens.

Interacts with: RHOB (Y2H) [PMID 19637314]